Enzyme: mcsB
Species: Bacillus subtilis
Database: iPTMnet
Note: the organism is that of the substrates

Substrates (phosphorylation sites) (1):
- mcsB (protein arginine kinase): R190 (UniProt); R255 (UniProt); R269 (UniProt); R272 (UniProt); R29 (UniProt); R346 (UniProt); R40 (UniProt); R86 (UniProt); PMID 21622759, 24263382
